# TRPV5-S100A10-annexin 2 complex

Organism: Mus musculus
Source: CORUM
Cell line: epithelium
Purification: affinity chromatography technologies; coimmunoprecipitation
Reference: PMID 12660155

Downregulation of annexin 2 inhibited TRPV5 and TRPV6-mediated currents in transfected HEK293 cells.

Subunits (3):
- S100a10 (S100 calcium binding protein A10 (calpactin)): Protein S100-A10
- Trpv5 (transient receptor potential cation channel, subfamily V, member 5): Transient receptor potential cation channel subfamily V member 5
- Anxa2 (annexin A2): Annexin A2

Functions: protein targeting; protein transport; cation transport; ion channel activity; plasma membrane
